MNXR187211: reaction in the MetaNetX namespace

Reaction: 2 adenosylcob(III)alamin (MNXM1104551) + 2 triphosphate (MNXM332) + Oxidized-Flavoproteins (MNXM729102) = 2 Vitamin B12r (MNXM1104738) + 2 ATP (MNXM3) + Reduced-Flavoproteins (MNXM728243)
Not balanced or not checked.

The same reaction in each source database:
- ModelSEED rxn47003: 2 ATP + 2 Vitamin B12r + Reduced-Flavoproteins = 3 H+ + 2 Calomide + 2 Triphosphate + Oxidized-Flavoproteins
